PNMT (Homo sapiens): relations recorded in Recon X
These relations were computed from reaction records, so a cited paper may support only one of the underlying steps.

PNMT catalyses a step that follows the step catalysed by CYP27A1 [PMID 2403362]; DBH [PMID 567644, 11900856, 13863458, 14416204]; GAMT [PMID 2001229]; MAT1A [PMID 3372503, 9175157, 10514445, 10644686, 11900856, 12163696 and 1 more]; MAT2A [PMID 3372503, 9175157, 10514445, 10644686, 11900856, 12163696 and 1 more]; MAT2B [PMID 3372503, 9175157, 10514445, 10644686, 11900856, 12163696 and 1 more]; MOXD1; SLC22A2 [PMID 3372503, 9260930, 12883891]; SLC22A3 [PMID 12883891]; SLC6A2 [PMID 2008212, 3372503, 10684912, 11900856, 12719981, 13863458]; SLC6A3 [PMID 12719981].
PNMT catalyses a step that precedes the step catalysed by AHCY [PMID 2596825, 3372503, 9586999, 11900856, 12590576, 13863458 and 2 more]; AOC2 [PMID 8920635, 9653080, 15035803]; AOC3 [PMID 8920635, 9653080, 15035803]; COMTD1 [PMID 7897657]; CYP27A1 [PMID 2403362]; GAMT [PMID 2001229]; MAOA [PMID 8920635, 9653080, 15035803]; MAOB [PMID 8920635, 9653080, 15035803]; SLC18A2 [PMID 12827358, 15383652].
PNMT controls consumption of S-adenosyl-L-methionine; noradrenaline.
PNMT controls production of S-adenosyl-L-homocysteine; adrenaline.